# 1,3,7-Trimethyluric acid + Oxygen + 2 H2O <=> 3,6,8-Trimethylallantoin + CO2 + Hydrogen peroxide
KEGG reaction R07981

Equation:
1,3,7-Trimethyluric acid + Oxygen + 2 H2O <=> 3,6,8-Trimethylallantoin + CO2 + Hydrogen peroxide

Compounds:
  H2O (C00001, H2O)
  Oxygen (C00007, O2)
  CO2 (C00011, CO2)
  Hydrogen peroxide (C00027, H2O2)
  1,3,7-Trimethyluric acid (C16361, C8H10N4O3)
  3,6,8-Trimethylallantoin (C16362, C7H12N4O3)

Substrate-product pairs:
  1,3,7-Trimethyluric acid / 3,6,8-Trimethylallantoin (RC02107)

Pathways:
  Caffeine metabolism (map00232)
  Microbial metabolism in diverse environments (map01120)

Enzymes:
  factor-independent urate hydroxylase (EC 1.7.3.3)

Orthologs:
  urate oxidase (uaZ, K00365): Arabidopsis AT2G26230
  urate oxidase / 2-oxo-4-hydroxy-4-carboxy-5-ureidoimidazoline decarboxylase (pucL, K16838)

Comment:
  urate oxidase
